Levocetirizine
KEGG drug group DG01108

Class:
- Anti-allergic agent
- DG01557  Histamine receptor antagonist
- DG01482  Histamine receptor H1 antagonist
- Metabolizing enzyme substrate
- DG01633  CYP3A/CYP3A4 substrate
- DG02913  CYP3A4 substrate

Members:
- D07402  Levocetirizine (USAN/INN)
- D08118  Levocetirizine dihydrochloride (USP); Levocetirizine hydrochloride (JAN)  <JP/US>

Comment:
- ATC code: R06AE09
